Possible Homo sapiens genes, matched automatically to the figure's text: DGCR8, DROSHA, RAN, AGO1, EIF4E, CCR4, DCP2

Caption: Biogenesis of miRNAs. In the canonical pathway, miRNAs are transcribed from their loci by RNA polymerase II into a long primary transcript of about 80 nucleotides called the pri-miRNA. Cleavage follows and is done by Drosha, a type III RNase along with the DGCR8 protein to produce pre-miRNA. In the non-canonical pathway, Mirtrons are spliced by the spliceosome to form looped intermediates referred to as lariat which then refold into pre-miRNAs. Next, the exportin 5, a RAN-GTP dependent transporter, mediates the movement of pre-miRNAs from the nucleus into the cytoplasm. Further processing by Dicer and TARBP2 protein generates mature miRNAs, producing double-stranded structure of miRNA of about 21-22 nt in length. The duplex is loaded into an AGO protein. The passenger strand (miRNA∗) is degraded, whereas the guide strand is incorporated by the Ago into the miRNA-induced silencing complex (miRISC). In animals, imperfect complementarity occurs when the miRNA seed region, nucleotides 2-8, BPs perfectly with the complementary seed match site in the 3′ UTR of the target mRNA resulting in translational repression or degradation. GW182 a core component of miRISC, mediates deadenylation of mRNAs by interacting with AGO and PABP consequently leading to recruitment of deadenylases like CCR4 and CAF1. Translation repression can result from inhibited binding of PABP to the poly (A) tail of the mRNA, responsible for attracting the elFs to mRNA to initiate translation. The formation of the CCR4-CAF1-NOT complex, a poly A tail-truncating enzyme, mediated by binding of miRISC to mRNA results in truncation of the downstream poly A tail, reduced binding of translation initiation factors and translation repression. The shortening or complete removal of the poly (A) tail induces the removal of the 5′ cap of the mRNA. Decapping is also mediated by DCP1 and DCP2. Consequently, the uncapped mRNA is rapidly degraded by 5′-3′ exoribonucleases.
Paper: MicroRNAs, Hypoxia and the Stem-Like State as Contributors to Cancer Aggressiveness. Lucy Wanjiku Macharia, et al. Front Genet. 2019;10:125. PMC6391339, F1
Pathway figure: Biogenesis of miRNAs
